Ahi1: innate immunity interactions
Curated in InnateDB. Organism: Mus musculus.

Ahi1 interacts with Tal1 (physical association; Ahi1 dna). chromatin immunoprecipitation assay, hematopoietic progenitor cell, hematopoietic cell line, PMID 19346495